MNXR122687: reaction in the MetaNetX namespace

Reaction: heliocide B4 (MNXM18316) + a reduced two electron carrier (MNXM36) = hemigossypolone-6-methyl ether (MNXM6286) + (E)-beta-ocimene (MNXM733891) + Acceptor (MNXM8975)
Not balanced or not checked.
Compounds:
- heliocide B4 (MNXM18316; metacycM:CPD-9748), C26H31O5, charge -1, SMILES COC1=C([O-])C(C=O)=C2C(=O)C3CC=C(C)C(CC=C(C)C)C3(C)C(=O)C2=C1C(C)C
- a reduced two electron carrier (MNXM36; metacycM:Donor-H2), H4*, charge 0, SMILES [H][*]([H])([H])[H]
- hemigossypolone-6-methyl ether (MNXM6286; metacycM:CPD-9750), C16H17O5, charge -1, SMILES COC1=C([O-])C(C=O)=C2C(=O)CC(C)C(=O)C2=C1C(C)C
- (E)-beta-ocimene (MNXM733891; chebi:64280), C10H16, charge 0, SMILES C=C/C(C)=C/CC=C(C)C
- Acceptor (MNXM8975; keggC:C00028)

The same reaction in each source database:
- MetaCyc RXN-9185: hemigossypolone-6-methyl ether + (E)-beta-ocimene + an oxidized electron carrier => heliocide B4 + a reduced two electron carrier
- ModelSEED rxn43117: beta-Ocimene + Acceptor + hemigossypolone-6-methyl ether = HB4 + Donor-H2
